Eif3m (MGI:MGI:1351744)
GO-CAM causal activity model. Organism: Mus musculus.

Annotated activities:
- Eif3m acts causally upstream of or within translation [mutant phenotype: PMID 24003236]
- Eif3m has translation initiation factor binding; input Eif3f [direct assay: PMID 24003236]
Other statements:
- Eif3m (part of eukaryotic translation initiation factor 3 complex, eIF3m) [direct assay: PMID 24003236]